3-oxoeicosanoyl-[ACP] (cpd42037) in ModelSEED biochemistry

Formed in:
- H+ + Malonyl-acyl-carrierprotein- + Stearoyl-[acyl-carrier protein] <=> CO2 + ACP + 3-oxoeicosanoyl-[ACP] (rxn52517)
Consumed in:
- NADPH + H+ + 3-oxoeicosanoyl-[ACP] <=> NADP + 3R-hydroxyeicosanoyl-[ACP] (rxn51756)